MNXR104790: Transport into the mitochondria (carnitine)

Reaction: Tetracosapentaenoyl carnitine (MNXM9140) [side 1] = Tetracosapentaenoyl carnitine (MNXM9140) [side 2]
Mass and charge balanced. Transport between compartments.
Compounds:
- Tetracosapentaenoyl carnitine (MNXM9140; biggM:tetpent6crn), C31H51NO4, charge 0, SMILES CCCCCC=CCC=CCC=CCC=CCC=CCCCCC(=O)OC(CC(=O)[O-])C[N+](C)(C)C

The same reaction in each source database:
- BiGG TETPENT6CRNt (Transport into the mitochondria (carnitine)): Tetracosapentaenoyl carnitine [mitochondrion] = Tetracosapentaenoyl carnitine [cytosol]
- VMH TETPENT6CRNt: tetracosapentaenoyl carnitine [cytosol] => tetracosapentaenoyl carnitine [mitochondrion]
